References for The Anion Transporting Perenosin (Perenosin) Family (TC 1.D.59)
============================================================

Van Rossom, W., D.J. Asby, A. Tavassoli, and P.A. Gale. (2016). Perenosins: a new class of anion transporter with anti-cancer activity. Org Biomol Chem 14: 2645-2650.